Biotin biosynthesis in Thermotoga petrophila (strain ATCC BAA-488 / DSM 13995 / JCM 10881 / RKU-1)

Class: Cofactor biosynthesis

Sub-pathway: biotin from 7,8-diaminononanoate
Step 2 of 2: Biotin synthase, gene bioB (Tpet_0559), UniProt A5IK57, EC 2.8.1.6
  (4R,5S)-dethiobiotin + (sulfur carrier)-SH + 2 reduced [2Fe-2S]-[ferredoxin] + 2 S-adenosyl-L-methionine = (sulfur carrier)-H + biotin + 2 5'-deoxyadenosine + 2 L-methionine + 2 oxidized [2Fe-2S]-[ferredoxin] [RHEA:22060]
  Cofactors: [4Fe-4S] cluster, [2Fe-2S] cluster
  Evidence for the pathway: by sequence model
